ADGRA2: pathway-derived functional interactions
Reactome functional interaction network. Organism: Homo sapiens.

- ADGRA2 is functionally linked, without direction, to [same complex, shared input] ITGAV, ITGB3.